Curated chemical-gene interactions, Comparative Toxicogenomics Database
Organism: Sus scrofa

The compound results in decreased activity of protein:
- TPO (PMID 23959146)

Interactions in context:
- the compound inhibits the reaction [SLC5A5 protein alternative form results in increased uptake of Sodium Iodide] (PMID 12586784)
- the compound inhibits the reaction [SLC5A5 protein results in increased uptake of Sodium Iodide] (PMID 12586784)

Compound: sodium perchlorate (MeSH C031068)
